Class: enzyme

Ligands:
- GSK-J1 (inhibitor, inhibition; pIC50 5.2; human; PMID 25279926)
- KDM5 inhibitor N71 (inhibitor, irreversible inhibition, selective; pIC50 6.5; human; PMID 30392349)
- PBIT (inhibitor, inhibition; pIC50 5.2; human; PMID 23408432)

Target: lysine demethylase 5A
Family: Histone demethylases
Genes: human KDM5A; mouse Kdm5a; rat Kdm5a